Pathway: selenocysteinyl-tRNA(Sec) biosynthesis
Organism: Burkholderia pseudomallei (strain 1106a)

Class: Aminoacyl-tRNA biosynthesis

Sub-pathway: L-seryl-tRNA(Sec) from L-serine and tRNA(Sec)
Step 1 of 1: Serine--tRNA ligase, gene serS (BURPS1106A_3038), UniProt A3NY56, EC 6.1.1.11
  tRNA(Ser) + L-serine + ATP = L-seryl-tRNA(Ser) + AMP + diphosphate + H(+) [RHEA:12292]
  tRNA(Sec) + L-serine + ATP = L-seryl-tRNA(Sec) + AMP + diphosphate + H(+) [RHEA:42580]
  Location: Cytoplasm
  Evidence for the pathway: by sequence model
